MNXR130447: reaction in the MetaNetX namespace

Reaction: acetyl-CoA + a butirosin = N6'-Acetylbutirosin + CoA
Not balanced or not checked.
Compounds:
- acetyl-CoA (MNXM1104266; chebi:57288), C23H34N7O17P3S, charge -4, SMILES CC(=O)SCCNC(=O)CCNC(=O)[C@H](O)C(C)(C)COP(=O)([O-])OP(=O)([O-])OC[C@H]1O[C@@H](N2C=NC3=C2N=CN=C3N)[C@H](O)[C@@H]1OP(=O)([O-])[O-]
- a butirosin (MNXM1107935; metacycM:Butirosins), C21H45N5O12, charge 4, SMILES [NH3+]CC[C@H](O)C(=O)N[C@@H]1C[C@H]([NH3+])[C@@H](O[C@H]2O[C@H](C[NH3+])[C@@H](O)[C@H](O)[C@H]2[NH3+])[C@H](O[C@@H]2O[C@H](CO)C(O)[C@H]2O)[C@H]1O
- N6'-Acetylbutirosin (MNXM168636; sabiorkM:26453)
- CoA (MNXM727276; chebi:57287), C21H32N7O16P3S, charge -4, SMILES CC(C)(COP(=O)([O-])OP(=O)([O-])OC[C@H]1O[C@@H](N2C=NC3=C2N=CN=C3N)[C@H](O)[C@@H]1OP(=O)([O-])[O-])[C@@H](O)C(=O)NCCC(=O)NCCS
EC numbers: 2.3.1; 2.7.1

The same reaction in each source database:
- SABIO-RK 11367: Acetyl-CoA + Butirosin = Coenzyme A + N6'-Acetylbutirosin
